Zinc
Dreissena polymorpha, Comparative Toxicogenomics Database, MeSH D015032

Interactions in context:
- Zinc inhibits the reaction [Cadmium results in increased expression of COX1 mRNA] (PMID 16799862)
